MNXR115496: furin

Reaction: a mature protein + C-terminal proteinogenic amino-acid residue = a protein precursor + H2O
Not balanced or not checked.
EC numbers: 3.4.21.75 (furin)

The same reaction in each source database:
- MetaCyc 3.4.21.75-RXN: H2O + a protein precursor => a mature protein + a peptide
